MNXR158967: Uptake of ibuprofen-S into hepatocytes

Reaction: Ibuprofen-S [side 1] + urate [side 2] = Ibuprofen-S [side 2] + urate [side 1]
Mass and charge balanced. Transport between compartments.

The same reaction in each source database:
- BiGG IBUP_Stdhep (Uptake of ibuprofen-S into hepatocytes): Urate C5H4N4O3 [extracellular] + Ibuprofen-S [cytosol] = Urate C5H4N4O3 [cytosol] + Ibuprofen-S [extracellular]
